Organism: Stenotrophomonas maltophilia (strain R551-3)

Sub-pathway: L-leucine from 3-methyl-2-oxobutanoate
Step 1 of 4: 2-isopropylmalate synthase, gene leuA (Smal_3332), UniProt B4SI67, EC 2.3.3.13
  3-methyl-2-oxobutanoate + acetyl-CoA + H2O = (2S)-2-isopropylmalate + CoA + H(+) [RHEA:21524]
  Cofactors: Mn(2+)
  Location: Cytoplasm
  Evidence for the pathway: by sequence model

Pathway: L-leucine biosynthesis (amino-acid biosynthesis) in Stenotrophomonas maltophilia (strain R551-3).
